Terpenoid backbone biosynthesis

ModelSEED model template for Gram-negative bacteria, version 7. Each reaction is followed by the functional roles that bring it into a model.

2 NAD + CoA + Mevalonic acid <=> 2 NADH + 2 H+ + HMG-CoA (rxn01500; conditional)
  requires: hydroxymethylglutaryl-CoA reductase (EC 1.1.1.88)
2 NADPH + 2 H+ + HMG-CoA => 2 NADP + CoA + Mevalonic acid (rxn01501; conditional)
  requires: 3-hydroxy-3-methylglutaryl-coenzyme A reductase (EC 1.1.1.34) OR hydroxymethylglutaryl-CoA reductase (NADPH) (EC 1.1.1.34) OR Hydroxymethylglutaryl-CoA reductase (EC 1.1.1.34)
ATP + Mevalonic acid => ADP + H+ + 5-phosphomevalonate (rxn01607; conditional)
  requires: Mevalonate kinase (EC 2.7.1.36)
ATP + H+ + 5-phosphomevalonate => ADP + 5-diphosphomevalonate (rxn02322; conditional)
  requires: Phosphomevalonate kinase (EC 2.7.4.2)
ATP + 5-diphosphomevalonate => ADP + Phosphate + CO2 + Isopentenyldiphosphate (rxn00829; conditional)
  requires: Diphosphomevalonate decarboxylase (EC 4.1.1.33)
Isopentenyldiphosphate <=> DMAPP (rxn00830; conditional)
  requires: Isopentenyl-diphosphate delta-isomerase (EC 5.3.3.2) OR Isopentenyl-diphosphate delta-isomerase, FMN-dependent (EC 5.3.3.2)
Isopentenyldiphosphate + DMAPP => PPi + H+ + Geranyldiphosphate (rxn01213; conditional)
  requires: Dimethylallyltransferase (EC 2.5.1.1)
Isopentenyldiphosphate + Geranyldiphosphate => PPi + H+ + Farnesyldiphosphate (rxn01466; conditional)
  requires: (2E,6E)-farnesyl diphosphate synthase (EC 2.5.1.10)
Isopentenyldiphosphate + Farnesyldiphosphate => PPi + H+ + Geranylgeranyl diphosphate (rxn01486; conditional)
  requires: Geranylgeranyl diphosphate synthase (EC 2.5.1.29)
3 NADPH + 3 H+ + Geranylgeranyl diphosphate <=> 3 NADP + Phytyl diphosphate (rxn01487; conditional)
  requires: geranylgeranyl diphosphate reductase (EC 1.3.1.83)
CTP + 2-C-methyl-D-erythritol4-phosphate => PPi + 4--cytidine5-diphospho-2-C-methyl-D-erythritol (rxn03907; conditional)
  requires: 2-C-methyl-D-erythritol 4-phosphate cytidylyltransferase (EC 2.7.7.60)
ATP + 4--cytidine5-diphospho-2-C-methyl-D-erythritol => ADP + H+ + 2-phospho-4--cytidine5-diphospho-2-C-methyl-D-erythritol (rxn03908; conditional)
  requires: 4-diphosphocytidyl-2-C-methyl-D-erythritol kinase (EC 2.7.1.148)
Pyruvate + H+ + Glyceraldehyde3-phosphate => CO2 + 1-deoxy-D-xylulose5-phosphate (rxn03909; conditional)
  requires: 1-deoxy-D-xylulose 5-phosphate synthase (EC 2.2.1.7)
NADP + 2-C-methyl-D-erythritol4-phosphate <=> NADPH + H+ + 1-deoxy-D-xylulose5-phosphate (rxn03958; conditional)
  requires: 1-deoxy-D-xylulose 5-phosphate reductoisomerase (EC 1.1.1.267)
2-phospho-4--cytidine5-diphospho-2-C-methyl-D-erythritol <=> CMP + 2-C-methyl-D-erythritol2-4-cyclodiphosphate (rxn03910; conditional)
  requires: 2-C-methyl-D-erythritol 2,4-cyclodiphosphate synthase (EC 4.6.1.12)
S-Adenosyl-L-methionine + Protein C-terminal S-farnesyl-L-cysteine <=> S-Adenosyl-homocysteine + Protein C-terminal S-farnesyl-L-cysteine methyl ester (rxn06710; conditional)
2 H+ + 2-C-methyl-D-erythritol2-4-cyclodiphosphate + 2 Reducedferredoxin => H2O + 1-Hydroxy-2-methyl-2-butenyl 4-diphosphate + 2 Oxidizedferredoxin (rxn14070; conditional)
  requires: (E)-4-hydroxy-3-methylbut-2-enyl-diphosphate synthase (ferredoxin) (EC 1.17.7.1)
NADPH + H+ + 1-Hydroxy-2-methyl-2-butenyl 4-diphosphate => H2O + NADP + Isopentenyldiphosphate (rxn04113; conditional)
  requires: 4-hydroxy-3-methylbut-2-enyl diphosphate reductase (EC 1.17.1.2) OR 4-hydroxy-3-methylbut-2-enyl diphosphate reductase (EC 1.17.7.4)
7 Isopentenyldiphosphate + trans,trans,cis-Geranylgeranyl diphosphate => 7 PPi + 7 H+ + Bactoprenyl diphosphate (rxn04308; conditional)
NADPH + H+ + 1-Hydroxy-2-methyl-2-butenyl 4-diphosphate => H2O + NADP + DMAPP (rxn04996; conditional)
  requires: 4-hydroxy-3-methylbut-2-enyl diphosphate reductase (EC 1.17.1.2)
DMAPP => PPi + H+ + Isoprene (rxn11733; conditional)
NADH + H+ + 1-Hydroxy-2-methyl-2-butenyl 4-diphosphate => H2O + NAD + DMAPP (rxn08352; conditional)
  requires: 4-hydroxy-3-methylbut-2-enyl diphosphate reductase (EC 1.17.1.2) OR 4-hydroxy-3-methylbut-2-enyl diphosphate reductase (EC 1.17.7.4)
NADH + H+ + 1-Hydroxy-2-methyl-2-butenyl 4-diphosphate => H2O + NAD + Isopentenyldiphosphate (rxn08756; conditional)
  requires: 4-hydroxy-3-methylbut-2-enyl diphosphate reductase (EC 1.17.1.2)
5 Isopentenyldiphosphate + Farnesyldiphosphate => 5 PPi + 5 H+ + Farnesylfarnesylgeraniol (rxn09037; conditional)
  requires: Octaprenyl diphosphate synthase (EC 2.5.1.90)
8 Isopentenyldiphosphate + Farnesyldiphosphate => 8 PPi + 8 H+ + Bactoprenyl diphosphate (rxn09345; conditional)
7 Isopentenyldiphosphate + Farnesyldiphosphate => 7 PPi + 7 H+ + all trans Decaprenyl diphosphate (rxn10785; conditional)
3 Isopentenyldiphosphate + Farnesyldiphosphate => 3 PPi + 3 H+ + all-trans-Hexaprenyl diphosphate (rxn13477; conditional)
H2O + Farnesyldiphosphate => PPi + H+ + 2-trans,6-trans-Farnesol (rxn14080; conditional)
Isopentenyldiphosphate + Geranyldiphosphate => PPi + H+ + (2Z,6E)-Farnesyl diphosphate (rxn14126; conditional)
  requires: (2E,6Z)-farnesyl diphosphate synthase (EC 2.5.1.68)
7 Isopentenyldiphosphate + (2Z,6E)-Farnesyl diphosphate => 7 PPi + 7 H+ + (2Z,6Z,10Z,14Z,18Z,22Z,26Z,30Z,34E)-Decaprenyl diphosphate (rxn16106; conditional)
  requires: trans,polycis-decaprenyl diphosphate synthase (EC 2.5.1.86)
2 Isopentenyldiphosphate + Geranylgeranyl diphosphate => 2 PPi + 2 H+ + all-trans-Hexaprenyl diphosphate (rxn16107; conditional)
  requires: Hexaprenyl diphosphate synthase (EC 2.5.1.33)
4 Isopentenyldiphosphate + Farnesyldiphosphate => 4 PPi + 4 H+ + all-trans-Heptaprenyl diphosphate (rxn16108; conditional)
  requires: Heptaprenyl diphosphate synthase component I (EC 2.5.1.30) AND Heptaprenyl diphosphate synthase component II (EC 2.5.1.30)
7 Isopentenyldiphosphate + Geranyldiphosphate => 7 PPi + 7 H+ + Solanesyl diphosphate (rxn16110; conditional)
  requires: Solanesyl diphosphate synthase (EC 2.5.1.11)
5 Isopentenyldiphosphate + Geranylgeranyl diphosphate => 5 PPi + 5 H+ + Solanesyl diphosphate (rxn16111; conditional)
  requires: Nonaprenyl diphosphate synthase (geranylgeranyl-diphosphate specific) (EC 2.5.1.85)
7 Isopentenyldiphosphate + Geranylgeranyl diphosphate => 7 PPi + 7 H+ + tritrans,heptacis-Undecaprenyl diphosphate (rxn16578; conditional)
  requires: Undecaprenyl diphosphate synthase (geranylgeranyl diphosphate specific) (EC 2.5.1.89)
ATP + H+ + Isopentenyl phosphate <=> ADP + Isopentenyldiphosphate (rxn20839; conditional)
  requires: Isopentenyl phosphate kinase (EC 2.7.4.26)
ATP + 5-phosphomevalonate => ADP + Phosphate + CO2 + Isopentenyl phosphate (rxn40324; conditional)
  requires: Phosphomevalonate decarboxylase (EC 4.1.1.99)